iZ_1308: Arginine and Proline Metabolism
Organism: Escherichia coli O157:H7 str. EDL933
41 reactions and 40 genes.

- N2-Acetyl-L-ornithine + H2O → Acetate + Ornithine in the cytosol. Acetylornithine deacetylase (EC 3.5.1.16, 3.5.1.14), encoded by argE [Z5515].
- Carbamoyl phosphate + Ornithine ⇌ L-Citrulline + H+ + Phosphate in the cytosol. Ornithine carbamoyltransferase (EC 2.1.3.3), encoded by argI [Z5866].
- L-Aspartate + ATP + L-Citrulline → AMP + N(omega)-(L-Arginino)succinate + H+ + Diphosphate in the cytosol. Argininosuccinate synthase (EC 6.3.4.5), encoded by argG [Z4534].
- N(omega)-(L-Arginino)succinate ⇌ L-Arginine + Fumarate in the cytosol. Argininosuccinate lyase (EC 4.3.2.1), encoded by argH [Z5518].
- L-Arginine + H+ → Agmatine + CO2 in the cytosol. Arginine decarboxylase (EC 4.1.1.19), encoded by adiA [Z5719].
- Agmatine + H2O → Putrescine + Urea in the cytosol. Agmatinase (EC 3.5.3.11), encoded by speB [Z4281].
- 2-Oxoglutarate + Putrescine → 4-Aminobutanal + L-Glutamate in the cytosol. Putrescine Transaminase (EC 2.6.1.29, 2.6.1.82), encoded by ygjG [Z4426].
- 4-Aminobutanal + H2O + NAD+ → 4-Aminobutanoate + 2 H+ + NADH in the cytosol. Aminobutyraldehyde dehydrogenase (EC 1.2.1.19, 1.2.1.3, 1.2.1.-), encoded by Z2275.
- 4-Aminobutanoate + 2-Oxoglutarate → L-Glutamate + Succinic semialdehyde in the cytosol. 4-aminobutyrate transaminase (EC 2.6.1.19), encoded by gabT [Z3960] or goaG [Z2486].
- Acetyl-CoA + L-Glutamate → N-Acetyl-L-glutamate + CoA + H+ in the cytosol. N-acetylglutamate synthase (EC 2.3.1.1), encoded by argA [Z4135].
- N-Acetyl-L-glutamate + ATP → N-Acetyl-L-glutamyl 5-phosphate + ADP in the cytosol. Acetylglutamate kinase (EC 2.7.2.8), encoded by argB [Z5517].
- N-Acetyl-L-glutamate 5-semialdehyde + NADP+ + Phosphate ⇌ N-Acetyl-L-glutamyl 5-phosphate + H+ + NADPH in the cytosol. N-acetyl-g-glutamyl-phosphate reductase (EC 1.2.1.38), encoded by argC [Z5516].
- N2-Acetyl-L-ornithine + 2-Oxoglutarate ⇌ N-Acetyl-L-glutamate 5-semialdehyde + L-Glutamate in the cytosol. Acetylornithine transaminase (EC 2.6.1.11), encoded by cstC [Z2780] or argD [Z4720].
- N-Acetyl-L-glutamate 5-semialdehyde + H2O → Acetate + L-Glutamate 5-semialdehyde in the cytosol. N-acetylornithine deacetylase, encoded by argE [Z5515].
- L-Glutamate 5-semialdehyde → 1-Pyrroline-5-carboxylate + H2O + H+ in the cytosol. L-glutamate 5-semialdehyde dehydratase (spontaneous), spontaneous (no gene).
- 1-Pyrroline-5-carboxylate + 2 H2O + NAD+ → L-Glutamate + H+ + NADH in the cytosol. 1-pyrroline-5-carboxylate dehydrogenase (EC 1.5.1.12, 1.2.1.88), encoded by putA [Z1513].
- ATP + L-Glutamate → ADP + L-Glutamate 5-phosphate in the cytosol. Glutamate 5-kinase (EC 2.7.2.11), encoded by proB [Z0303].
- L-Glutamate 5-phosphate + H+ + NADPH → L-Glutamate 5-semialdehyde + NADP+ + Phosphate in the cytosol. Glutamate-5-semialdehyde dehydrogenase (EC 1.2.1.41), encoded by proA [Z0304].
- 2-keto-4-methylthiobutyrate + L-Glutamate → 2-Oxoglutarate + L-Methionine in the cytosol. 2-keto-4-methylthiobutyrate transamination (EC 2.6.1.57, 2.6.1.5), encoded by tyrB [Z5652].
- 2-Oxoglutarate + N2-Succinyl-L-ornithine → L-Glutamate + N2-Succinyl-L-glutamate 5-semialdehyde in the cytosol. Succinylornithine transaminase (EC 2.6.1.81), encoded by cstC [Z2780].
- H2O + NAD+ + N2-Succinyl-L-glutamate 5-semialdehyde → 2 H+ + NADH + N2-Succinyl-L-glutamate in the cytosol. Succinylglutamic semialdehyde dehydrogenase (EC 1.2.1.71), encoded by Z2778.
- H2O + N2-Succinyl-L-glutamate → L-Glutamate + Succinate in the cytosol. Succinylglutamate desuccinylase (EC 3.5.1.96), encoded by ydjS [Z2776].
- 1-Pyrroline-5-carboxylate + 2 H+ + NADPH → NADP+ + L-Proline in the cytosol. Pyrroline-5-carboxylate reductase (EC 1.5.1.2), encoded by proC [Z0482].
- FAD + L-Proline → 1-Pyrroline-5-carboxylate + FADH2 + H+ in the cytosol. Proline dehydrogenase (EC 1.5.-.-, 1.5.99.8), encoded by putA [Z1513].
- H+ + NADH + Succinic semialdehyde ⇌ Gamma-hydroxybutyrate + NAD+ in the cytosol. Gamma-hydroxybutyrate dehydrogenase (NADH) (EC 1.1.1.61), encoded by yihU [Z5420].
- H2O + NAD+ + Succinic semialdehyde → 2 H+ + NADH + Succinate in the cytosol. Succinate-semialdehyde dehydrogenase (NAD) (EC 1.2.1.16, 1.2.1.24), encoded by yneI [Z2178].
- H2O + NADP+ + Succinic semialdehyde → 2 H+ + NADPH + Succinate in the cytosol. Succinate-semialdehyde dehydrogenase (NADP) (EC 1.2.1.79, 1.2.1.16), encoded by gabD [Z3959] or yneI [Z2178].
- S-Adenosylmethioninamine + Putrescine → 5-Methylthioadenosine + H+ + Spermidine in the cytosol. Spermidine synthase (EC 2.5.1.16), encoded by speE [Z0131].
- 5-Methylthioadenosine + H2O → 5-Methylthio-D-ribose + Adenine in the cytosol. Methylthioadenosine nucleosidase (EC 3.2.2.9, 3.2.2.16), encoded by pfs [Z0170].
- ATP + Reduced glutathione + Spermidine → ADP + Glutathionylspermidine + H+ + Phosphate in the cytosol. Glutathionylspermidine synthetase (EC 6.3.1.8, 6.3.1.9), encoded by gsp [Z4342].
- Glutathionylspermidine + H2O → Reduced glutathione + Spermidine in the cytosol. Glutathionylspermidine amidase (EC 3.5.1.-, 3.5.1.78), encoded by gsp [Z4342].
- Acetyl-CoA + Spermidine → N1-Acetylspermidine + CoA + H+ in the cytosol. Spermidine acetyltransferase (EC 2.3.1.57), encoded by speG [Z2571].
- Acetyl-CoA + Spermidine → CoA + H+ + N8-Acetylspermidine in the cytosol. Spermidine acetyltransferase (N8) (EC 2.6.1.29, 2.3.1.57), encoded by speG [Z2571].
- L-Arginine + Succinyl-CoA → CoA + H+ + N2-Succinyl-L-arginine in the cytosol. Arginine succinyltransferase (EC 2.3.1.109), encoded by Z2779.
- 2 H2O + 2 H+ + N2-Succinyl-L-arginine → CO2 + 2 Ammonium + N2-Succinyl-L-ornithine in the cytosol. Succinylarginine dihydrolase (EC 3.5.3.23), encoded by Z2777.
- H+ + Ornithine → CO2 + Putrescine in the cytosol. Ornithine Decarboxylase (EC 4.1.1.17), encoded by speC [Z4310].
- S-Adenosyl-L-methionine + H+ → S-Adenosylmethioninamine + CO2 in the cytosol. Adenosylmethionine decarboxylase (EC 4.1.1.50), encoded by speD [Z0130].
- 1,5-Diaminopentane + S-Adenosylmethioninamine → 5-Methylthioadenosine + H+ + N-3-aminopropyl-1,5-diaminopentane in the cytosol. Aminopropylcadaverine synthase (EC 2.5.1.16), encoded by speE [Z0131].
- L-Arginine + H+ → Agmatine + CO2 in the periplasm. Arginine decarboxylase (EC 4.1.1.19), encoded by speA [Z4283].
- 2 ATP + L-Glutamine + H2O + Bicarbonate → 2 ADP + Carbamoyl phosphate + L-Glutamate + 2 H+ + Phosphate in the cytosol. Carbamoyl-phosphate synthase (glutamine-hydrolysing) (EC 6.3.5.5), encoded by carA [Z0037] and carB [Z0038].
- H2O + L-Prolinylglycine → Glycine + L-Proline in the cytosol. Aminopeptidase (pro-gly), encoded by pepA [Z5872] or pepD [Z0298] or pepB [Z3790] or pepN [Z1280].